Organism: Microcystis aeruginosa (strain NIES-843 / IAM M-2473)

Sub-pathway: L-seryl-tRNA(Sec) from L-serine and tRNA(Sec)
Step 1 of 1: Serine--tRNA ligase, gene serS (MAE_13050), UniProt B0JTT9, EC 6.1.1.11
  tRNA(Ser) + L-serine + ATP = L-seryl-tRNA(Ser) + AMP + diphosphate + H(+) [RHEA:12292]
  tRNA(Sec) + L-serine + ATP = L-seryl-tRNA(Sec) + AMP + diphosphate + H(+) [RHEA:42580]
  Location: Cytoplasm
  Evidence for the pathway: by sequence model

Pathway: selenocysteinyl-tRNA(Sec) biosynthesis (aminoacyl-trna biosynthesis) in Microcystis aeruginosa (strain NIES-843 / IAM M-2473).
